Reaction: H(+) + NADPH + a (7Z,10Z,13Z,16Z,19Z)-3-oxodocosa-7,10,13,16,19-pentaenoyl-[acp] = NADP(+) + a (3R,7Z,10Z,13Z,16Z,19Z)-3-hydroxydocosa-7,10,13,16,19-pentaenoyl-[acp]
Mass and charge balanced.
Compounds:
- H(+) (MNXM1; mnx:PROTON), H, charge 1, SMILES [H+]
- NADPH (MNXM738702; chebi:57783), C21H26N7O17P3, charge -4, SMILES NC(=O)C1=CN([C@@H]2O[C@H](COP(=O)([O-])OP(=O)([O-])OC[C@H]3O[C@@H](N4C=NC5=C4N=CN=C5N)[C@H](OP(=O)([O-])[O-])[C@@H]3O)[C@@H](O)[C@H]2O)C=CC1
- a (7Z,10Z,13Z,16Z,19Z)-3-oxodocosa-7,10,13,16,19-pentaenoyl-[acp] (MNXM97425; metacycM:3-OXO-EICOSAPENTAENOYL-ACP), C36H55N3O10PS*2, charge -1, SMILES [*]N[C@@H](COP(=O)([O-])OCC(C)(C)[C@@H](O)C(=O)NCCC(=O)NCCSC(=O)CC(=O)CCC/C=C\C/C=C\C/C=C\C/C=C\C/C=C\CC)C([*])=O
- NADP(+) (MNXM5; chebi:58349), C21H25N7O17P3, charge -3, SMILES NC(=O)C1=CC=C[N+]([C@@H]2O[C@H](COP(=O)([O-])OP(=O)([O-])OC[C@H]3O[C@@H](N4C=NC5=C4N=CN=C5N)[C@H](OP(=O)([O-])[O-])[C@@H]3O)[C@@H](O)[C@H]2O)=C1
- a (3R,7Z,10Z,13Z,16Z,19Z)-3-hydroxydocosa-7,10,13,16,19-pentaenoyl-[acp] (MNXM97406; metacycM:3-HYDROXY-DOCOSAPENTAENOYL-ACP), C36H57N3O10PS*2, charge -1, SMILES [*]N[C@@H](COP(=O)([O-])OCC(C)(C)[C@@H](O)C(=O)NCCC(=O)NCCSC(=O)C[C@H](O)CCC/C=C\C/C=C\C/C=C\C/C=C\C/C=C\CC)C([*])=O

The same reaction in each source database:
- MetaCyc: a (3R,7Z,10Z,13Z,16Z,19Z)-3-hydroxydocosa-7,10,13,16,19-pentaenoyl-[acp] + NADP+ <= a (7Z,10Z,13Z,16Z,19Z)-3-oxodocosa-7,10,13,16,19-pentaenoyl-[acp] + NADPH + H+
- ModelSEED: NADPH + H+ + 3-OXO-EICOSAPENTAENOYL-ACP = NADP + 3-HYDROXY-DOCOSAPENTAENOYL-ACP

Names: RXN-13008.c; 3-oxoacyl-[acyl-carrier-protein] reductase
EC numbers: 1.1.1.100 (3-oxoacyl-[acyl-carrier-protein] reductase)
Source identifiers: MetaCyc RXN-13008, ModelSEED rxn23310
MetaNetX MNXR117851
